EC 2.4.1.104: o-dihydroxycoumarin 7-O-glucosyltransferase (BRENDA)
Reaction: UDP-glucose + 7,8-dihydroxycoumarin = UDP + daphnin
Class: Transferases > Glycosyltransferases > Hexosyltransferases
Synonyms: CGTase, glucosyltransferase, uridine diphosphoglucose-o-dihydroxycoumarin 7-O-, UDP-glucose:o-dihydroxycoumarin glucosyltransferase, UDPglucose:7,8-dihydroxycoumarin 7-O-beta-D-glucosyltransferase
MetaCyc pathways: cichoriin interconversion; daphnin interconversion; eupatolitin 3-O-glucoside biosynthesis; kaempferol glycoside biosynthesis (Arabidopsis); quercetin glucoside biosynthesis (Allium); quercetin glycoside biosynthesis (Arabidopsis)

Protein:
- Nicotiana tabacum [Ibrahim 1980b, Taguchi 2000]
- L. cv. Wisconsin No. 38; Nicotiana tabacum [Ibrahim 1980a]

Natural substrates and products:
- UDP-glucose + 7,8-dihydroxycoumarin -> UDP + daphnin (i.e. daphnetin, involved in the glycosylation of daphnetin, esculetin and possibly scopoletin to their corresponding 7-O-glucosides daphnin, chicoriin and scopolin); Nicotiana tabacum [Ibrahim 1980a]
- UDP-glucose + esculetin -> UDP + cichoriin (i.e. daphnetin, involved in the glycosylation of daphnetin, esculetin and possibly scopoletin to their corresponding 7-O-glucosides daphnin, chicoriin and scopolin); Nicotiana tabacum [Ibrahim 1980a]
- UDP-glucose + scopoletin -> UDP + scopolin (i.e. daphnetin, involved in the glycosylation of daphnetin, esculetin and possibly scopoletin to their corresponding 7-O-glucosides daphnin, chicoriin and scopolin); Nicotiana tabacum [Ibrahim 1980a]

Substrates and products:
- UDP-alpha-D-glucose + kaempferol -> UDP + kaempferol 7-O-beta-D-glucoside; Nicotiana tabacum [Taguchi 2000]
- UDP-alpha-D-glucose + quercetin -> UDP + quercetin 7-O-beta-D-glucoside; Nicotiana tabacum [Taguchi 2000]
- UDP-glucose + 4-coumaric acid -> UDP + 4-O-glucosylcoumaric acid; Nicotiana tabacum [Taguchi 2000]
- UDP-glucose + 4-methylumbelliferone -> UDP + 7-O-glucosyl-4-methylumbelliferone; Nicotiana tabacum [Taguchi 2000]
- UDP-glucose + 7,8-dihydroxycoumarin -> UDP + daphnin; Nicotiana tabacum [Ibrahim 1980b]
- UDP-glucose + 7,8-dihydroxycoumarin -> UDP + daphnin (i.e. daphnetin); Nicotiana tabacum [Ibrahim 1980a]
- UDP-glucose + baicalein -> UDP + 7-O-glucosylbaicalein; Nicotiana tabacum [Taguchi 2000]
- UDP-glucose + caffeic acid -> UDP + ?; Nicotiana tabacum [Taguchi 2000]
- UDP-glucose + caffeic acid -> UDP + ? (50% of the activity with 7,8-dihydroxycoumarin); Nicotiana tabacum [Ibrahim 1980b]
- UDP-glucose + caffeic acid -> UDP + ? (56% of the activity with 7,8-dihydroxycoumarin); Nicotiana tabacum [Ibrahim 1980a]
- UDP-glucose + esculetin -> UDP + cichoriin (95% of the activity with 7,8-dihydroxycoumarin); Nicotiana tabacum [Ibrahim 1980a, Ibrahim 1980b]
- UDP-glucose + esculetin -> UDP + cichoriin (sequential mechanism); Nicotiana tabacum [Taguchi 2000]
- UDP-glucose + ferulic acid -> UDP + 4-O-glucosylferulic acid (low activity); Nicotiana tabacum [Taguchi 2000]
- UDP-glucose + formononetin -> UDP + 7-O-glucosylformononetin; Nicotiana tabacum [Taguchi 2000]
- UDP-glucose + hydrangetin -> UDP + hydrangin (30% of the activity with 7,8-dihydroxycoumarin); Nicotiana tabacum [Ibrahim 1980a, Ibrahim 1980b]
- UDP-glucose + protocatechuic acid -> UDP + ? (12% of the activity with 7,8-dihydroxycoumarin); Nicotiana tabacum [Ibrahim 1980a]
- UDP-glucose + scopoletin -> UDP + scopolin (25% of the activity with 7,8-dihydroxycoumarin); Nicotiana tabacum [Ibrahim 1980a, Ibrahim 1980b]
- UDP-glucose + scopoletin -> UDP + scopolin (sequential mechanism); Nicotiana tabacum [Taguchi 2000]
- UDP-glucose + syringic acid -> UDP + 4-O-glucosyl syringic acid (10% of the activity with 7,8-dihydroxycoumarin); Nicotiana tabacum [Ibrahim 1980a]
- UDP-glucose + umbelliferone -> UDP + skimmin; Nicotiana tabacum [Taguchi 2000]
- UDP-glucose + umbelliferone -> UDP + skimmin (25% of the activity with 7,8-dihydroxycoumarin); Nicotiana tabacum [Ibrahim 1980b]
- UDP-glucose + umbelliferone -> UDP + skimmin (52% of the activity with 7,8-dihydroxycoumarin); Nicotiana tabacum [Ibrahim 1980a]
- UDP-glucose + vanillic acid -> UDP + 4-O-glucosylvanillic acid (14% of the activity with 7,8-dihydroxycoumarin); Nicotiana tabacum [Ibrahim 1980a]

Metals and ions:
- Co2+ (1 mM, activation to 114% of control); Nicotiana tabacum [Taguchi 2000]
- Cu2+ (1 mM, activation to 112% of control); Nicotiana tabacum [Taguchi 2000]
- Mn2+ (1 mM, activation to 133% of control); Nicotiana tabacum [Taguchi 2000]

Activators (+):
- 2-mercaptoethanol (10 mM, activation to 141% of control); Nicotiana tabacum [Taguchi 2000]
- Hg2+; Nicotiana tabacum [Taguchi 2000]
- PCMB; Nicotiana tabacum [Taguchi 2000]

Inhibitors (-):
- Co2+ (1 mM, 87% inhibition); Nicotiana tabacum [Taguchi 2000]
- Cu2+ (1 mM, 55% inhibition); Nicotiana tabacum [Taguchi 2000]
- Zn2+ (1 mM, 96% inhibition); Nicotiana tabacum [Taguchi 2000]

KM:
- 0.025 mM for esculetin; Nicotiana tabacum [Taguchi 2000]
- 0.043 mM for UDPglucose; Nicotiana tabacum [Taguchi 2000]
- 0.05 mM for UDPglucose (reaction with esculetin); Nicotiana tabacum [Ibrahim 1980a]
- 0.095 mM for daphnetin; Nicotiana tabacum [Ibrahim 1980a, Ibrahim 1980b]
- 0.11 mM for esculetin; Nicotiana tabacum [Ibrahim 1980a, Ibrahim 1980b]
- 0.15 mM for scopoletin; Nicotiana tabacum [Taguchi 2000]
- 1.43 mM for scopoletin; Nicotiana tabacum [Ibrahim 1980a]

Source tissue:
- cell suspension culture; Nicotiana tabacum [Ibrahim 1980a, Ibrahim 1980b, Taguchi 2000]

Subunits:
- monomer (1 * 49000, SDS-PAGE); Nicotiana tabacum [Taguchi 2000]

Molecular weight:
- 47000-50000 Da (gel filtration); Nicotiana tabacum [Taguchi 2000]
- 49000 Da (1 * 49000, SDS-PAGE); Nicotiana tabacum [Taguchi 2000]

pH optimum:
- 7.5; Nicotiana tabacum [Ibrahim 1980a, Taguchi 2000]

Temperature optimum:
- 45 °C; Nicotiana tabacum [Taguchi 2000]

Purification:
- partial; Nicotiana tabacum [Ibrahim 1980a, Ibrahim 1980b]

References:
[Ibrahim 1980a] Ibrahim, R.K.; Boulay, B. Purification and some properties of UDP-glucose:o-dihydroxycoumarin 7-O-glucosyltransferase from tobacco cell cultures (1980), Plant Sci. Lett., 18, 177-184.
[Ibrahim 1980b] Ibrahim, R.K. Position specificity of an o-dihydroxycoumarin glucosyltransferase from tobacco cell suspension culture (1980), Phytochemistry, 19, 2459-2460.
[Taguchi 2000] Taguchi, G.; Imura, H.; Maeda, Y.; Kodaira, R.; Hayashida, N.; Shimosaka, M.; Okazaki, M. Purification and characterization of UDP-glucose:hydroxycoumarin 7-O-glucosyltransferase, with broad substrate specificity from tobacco cultured cells (2000), Plant Sci., 157, 105-112.